A compound

Properties:
* Formula: C5H10O5
* Exact mass: 150.0528
* Mol weight: 150.13

Reactions:
* this compound <=> alpha-D-Xylulofuranose (R12986, EC 5.3.1.5)

Name of this compound: alpha-D-Xylose
KEGG compound C02205
Also called: alpha-D-Xylopyranose

Cross-references:
* CAS: 6763-34-4
* PubChem: 5273
* ChEBI: 28518
* KNApSAcK: C00007290
* PDB-CCD: XYS[PDBj]
* J-GLOBAL: J8.437I
